Olig2 (oligodendrocyte transcription factor 2)
Mus musculus, PhosphoSitePlus regulatory sites

Protein type: Oncoprotein; Transcription factor
UniProt: Q9EQW6

Modified sites with a known effect (7):
- S10 phosphorylation: SDASLVSsRPSSPEP | function: sumoylation | process: cell cycle regulation; cell differentiation, altered; carcinogenesis, altered; cell growth, induced; apoptosis, inhibited; transcription, induced; cell motility, inhibited | PMID 21382551; 27396340; 32483381
- S13 phosphorylation: SLVSSRPsSPEPDDL | process: cell cycle regulation; cell differentiation, altered; carcinogenesis, altered; cell growth, induced; apoptosis, inhibited; transcription, induced; cell motility, inhibited | PMID 21382551; 27396340; 32483381
- S14 phosphorylation: LVSSRPSsPEPDDLF | process: cell cycle regulation; cell differentiation, altered; carcinogenesis, altered; cell growth, induced; apoptosis, inhibited; transcription, induced; cell motility, inhibited | PMID 21382551; 27396340; 32483381
- K27 sumoylation: LFLPARSkGGSSSGF | function: molecular association, regulation | process: cell cycle regulation; carcinogenesis, induced; apoptosis, inhibited; DNA repair, inhibited; transcription, inhibited | protein binding: HDAC1 (induced) | other binding: DNA (induced) | PMID 32483381
- K76 sumoylation: KLGGGGFkSSSSSTS | function: molecular association, regulation | process: cell cycle regulation; carcinogenesis, induced; apoptosis, inhibited; DNA repair, inhibited; transcription, inhibited | protein binding: HDAC1 (induced) | other binding: DNA (induced) | PMID 32483381
- K112 sumoylation: ELQQLRLkINSRERK | domain HLH | function: molecular association, regulation | process: cell cycle regulation; carcinogenesis, induced; apoptosis, inhibited; DNA repair, inhibited; transcription, inhibited | protein binding: HDAC1 (induced) | other binding: DNA (induced) | PMID 32483381
- S147 phosphorylation: GPSVRKLsKIATLLL | domain HLH | function: molecular association, regulation | process: cell differentiation, inhibited; cell differentiation, altered; transcription, inhibited | protein binding: HSPA9B (disrupted); neurogenin 2 (disrupted); PARP1 (disrupted); OLIG2 (induced); HSC70 (disrupted) | PMID 21382552; 36241911
